# Cd200
Organism: Mus musculus
Protein name: OX-2 membrane glycoprotein

Ligands in cell-cell communication lists:
- Cd200r1 (Cell surface glycoprotein CD200 receptor 1): listed by ConnectomeDB2025, LIANA mouse consensus; most lists have ligand and receptor the other way round; PMID 12960329